Pathway: tricarboxylic acid cycle
Organism: Geobacillus thermodenitrificans (strain NG80-2)

Class: Carbohydrate metabolism

Sub-pathway: oxaloacetate from (S)-malate (quinone route)
Step 1 of 1: Probable malate:quinone oxidoreductase, gene mqo (GTNG_1250), UniProt A4IMR6, EC 1.1.5.4
  (S)-malate + a quinone = a quinol + oxaloacetate [RHEA:46012]
  Cofactors: FAD
  Evidence for the pathway: by sequence model

Sub-pathway: succinate from succinyl-CoA (ligase route)
Step 1 of 1: Succinate--CoA ligase [ADP-forming] subunit beta, gene sucC (GTNG_1061), UniProt A4IM83, EC 6.2.1.5
  succinyl-CoA + ADP + phosphate => succinate + ATP + CoA [RHEA:17661]
  succinyl-CoA + GDP + phosphate => GTP + succinate + CoA [RHEA:22120]
  Cofactors: Mg(2+)
  Function: Succinyl-CoA synthetase functions in the citric acid cycle (TCA), coupling the hydrolysis of succinyl-CoA to the synthesis of either ATP or GTP and thus represents the only step of substrate-level phosphorylation in the TCA. The beta subunit provides nucleotide specificity of the enzyme and binds the substrate succinate, while the binding sites for coenzyme A and phosphate are found in the alpha subunit.
  Evidence for the pathway: by sequence model
